EC 1.3.1.12: prephenate dehydrogenase (BRENDA) (part 1 of 3)
Synonyms: AceF, AroQ, bifunctional T-protein, chorismate mutase-prephenate dehydratase, chorismate mutase-prephenate dehydrogenase bifunctional enzyme, chorismate mutase-T:prephenate dehydrogenase bifunctional enzyme, Chorismate mutase/prephenate dehydratase, CM-PD, CM-TyrAp, CM/PDT/PDHG, CMPD, dehydrogenase, prephenate, hydroxyphenylpyruvate synthase, PD, PDH, pdhE-1, PDHG, T-protein, TYR1, tyrA, TyrA dehydrogenase, TyrAp
BRENDA pathways: tyrosine metabolism
KEGG pathways: Biosynthesis of secondary metabolites; Novobiocin biosynthesis; Phenylalanine, tyrosine and tryptophan biosynthesis
MetaCyc pathways: 4-hydroxy-3-prenylbenzoate biosynthesis; L-tyrosine biosynthesis I; L-tyrosine biosynthesis III

Protein:
- Cupriavidus necator, Escherichia coli, Candida maltosa, Corynebacterium glutamicum, Microtetraspora glauca, Neisseria gonorrhoeae, Bacillus subtilis, Xanthomonas campestris, Saccharomyces cerevisiae, Mycoplasma iowae, Mycoplasmopsis gallinarum, Klebsiella pneumoniae, no activity in Actinomycetales, Novosphingobium capsulatum, Sphingomonas paucimobilis, no activity in coryneform bacteria, Pseudomonas aeruginosa, Klebsiella aerogenes, Salmonella sp., Pseudomonas flexibilis, Azomonas insignis, Methanohalophilus mahii, Pantoea agglomerans, Escherichia coli K-12 MG1655, Aquifex aeolicus, Mycobacterium tuberculosis, Mycobacterium tuberculosis H37Rv, Zymomonas mobilis, Haemophilus influenzae, Haemophilus influenzae RD KW20 [Friedrich 1976a, Davidson 1987, Bode 1985, Friedrich 1976b, Hagino 1974, Speth 1989, Berry 1987a, Fischer 1987, Mannhaupt 1989, Maruya 1987, Berry 1987b, Ahmad 1987a, Hund 1987, Christopherson 1985, Hudson 1984a, Hermes 1984, Christopherson 1983, Waldner-Sander 1983, Hudson 1983, Bhosale 1982, Sampathkumar 1982a, Sampathkumar 1982b, Llewellyn 1979, Fazel 1979, Smith 1977]
- further papers [Stenmark-Cox 1975, Koch 1972, Dayan 1970, Koch 1971b, Koch 1970a, Koch 1970b, Heyde 1978, Heyde 1979, Hudson 1984b, Patel 1977, Ahmad 1987b, Byng 1986, Champney 1970, Fischer 1993, Christendat 1998, Christendat 1999, Kishore 1999, Christopherson 1997, Vincent 2002, Chen 2003, Luetke-Eversloh 2005, Sun 2006, Xu 2006, Bonvin 2006, Chavez-Bejar 2008]
- further papers [Olson 2007, Shlaifer 2017, Lopez-Nieves 2019]
- JA1; Acholeplasma laidlawii, Acholeplasma laidlawii JA1 [Berry 1987b]
- K12; Escherichia coli [Koch 1971a]
- K12; strains B and W; Escherichia coli [Ahmad 1987a]
- L-tyrosine overproducer strain; Escherichia coli [Patnaik 2008]
- basonym Alcaligenes eutrophus; Cupriavidus necator [Fischer 1987]
- pt MN64; Neurospora sp. [Catheside 1969]
- A0A386QX79; Pleurotus ostreatus [Lopez-Nieves 2019]
- aceF (P06959) (P06959 i.e. dihydrolipoyllysine-residue acetyltransferase component, cf. EC. 2.3.1.12); Escherichia coli [Jones 2000]
- AF_0227 (O30012); Archaeoglobus fulgidus [Lim 2009]
- J9XQS6 (uncultured alkaline-polluted bacterium); uncultured bacterium [Jiang 2013]
- SMU_781 (Q8DUW0); Streptococcus mutans, Streptococcus mutans ATCC 700610 [Ku 2011, Ku 2010]
- tyrA (O67636); Aquifex aeolicus [Sun 2009]
- tyrA (P43902); Haemophilus influenzae, Haemophilus influenzae KW20 [Chiu 2010]
- tyrA (Q81P63); Bacillus anthracis [Shabalin 2020]

Reaction and mechanism:
- prephenate + NAD+ = 4-hydroxyphenylpyruvate + CO2 + NADH + H+ (the T-protein is a bifunctional enzyme showing chorismate mutase, EC 5.4.99.5, and prephenate dehydrogenase activities at two separate active sites); Escherichia coli [Vincent 2002, Chen 2003]

Natural substrates and products:
- prephenate + NAD+ -> 4-hydroxyphenylpyruvate + CO2 + NADH; Haemophilus influenzae, Haemophilus influenzae RD KW20, Saccharomyces cerevisiae, Pleurotus ostreatus [Shlaifer 2017, Lopez-Nieves 2019]
- prephenate + NAD+ -> 4-hydroxyphenylpyruvate + CO2 + NADH (second step in the biosynthesis of L-tyrosine); Escherichia coli [Vincent 2002, Chen 2003]
- prephenate + NAD+ -> 4-hydroxyphenylpyruvate + CO2 + NADH (the enzyme is involved in aromatic amino acid biosynthesis); Archaeoglobus fulgidus [Lim 2009]
- prephenate + NAD+ -> 4-hydroxyphenylpyruvate + CO2 + NADH + H+; Haemophilus influenzae, Haemophilus influenzae KW20 [Chiu 2010]
- prephenate + NAD+ -> 4-hydroxyphenylpyruvate + NADH + CO2 (biosynthesis of L-tyrosine); Cupriavidus necator, Escherichia coli, Candida maltosa, Corynebacterium glutamicum, Microtetraspora glauca, Neisseria gonorrhoeae, Bacillus subtilis, Xanthomonas campestris, Saccharomyces cerevisiae, Acholeplasma laidlawii, Mycoplasmopsis gallinarum, Mycoplasma iowae, Acholeplasma laidlawii JA1, Klebsiella pneumoniae, Sphingomonas paucimobilis, Novosphingobium capsulatum, Pseudomonas aeruginosa, Klebsiella aerogenes, Salmonella sp., Neurospora sp., Pseudomonas flexibilis, Azomonas insignis, Pantoea agglomerans [Friedrich 1976a, Davidson 1987, Bode 1985, Friedrich 1976b, Hagino 1974, Speth 1989, Berry 1987a, Fischer 1987, Mannhaupt 1989, Maruya 1987, Berry 1987b, Ahmad 1987a, Christopherson 1985, Hudson 1984a, Christopherson 1983, Waldner-Sander 1983, Hudson 1983, Bhosale 1982, Sampathkumar 1982a, Sampathkumar 1982b, Llewellyn 1979, Smith 1977, Stenmark-Cox 1975, Koch 1972, Dayan 1970]
- prephenate + NAD+ -> 4-hydroxyphenylpyruvate + NADH + CO2 (biosynthesis of L-tyrosine); further papers [Koch 1971a, Koch 1971b, Koch 1970a, Koch 1970b, Catheside 1969, Heyde 1979, Hudson 1984b, Patel 1977, Ahmad 1987b, Byng 1986, Champney 1970, Christendat 1998, Christendat 1999, Kishore 1999]
- prephenate + NAD+ -> 4-hydroxyphenylpyruvate + NADH + H+ + CO2; uncultured bacterium [Jiang 2013]
- prephenate + NAD+ => 4-hydroxyphenylpyruvate + NADH + CO2 (biosynthesis of L-tyrosine); Escherichia coli, Klebsiella aerogenes [Hermes 1984, Heyde 1978]

Substrates and products:
- a dimeric enzyme, with each monomer consisting of an N-terminal alpha/beta dinucleotide-binding domain and a C-terminal alpha-helical dimerization domain. Absence of an alpha/beta motif in HinfPDH that is present in other TyrA proteins. Residues from this motif are involved in discrimination between NADP+ and NAD+. The loop between beta5 and beta6 in the N-terminal domain is much shorter in HinfPDH and an extra helix is present at the C-terminus. Furthermore, HinfPDH adopts a more closed conformation compared with TyrA proteins that do not have tyrosine bound. This conformational change brings the substrate, cofactor and active-site residues into close proximity for catalysis. An ionic network consisting of Arg297, a key residue for tyrosine binding, a water molecule, Asp206, from the loop between beta5 and beta6, and Arg365', from the additional C-terminal helix of the adjacent monomer, is observed that might be involved in gating the active site. Active site structure, overview; Haemophilus influenzae, Haemophilus influenzae KW20 [Chiu 2010]
- no activity with arogenate; Saccharomyces cerevisiae, Pleurotus ostreatus [Lopez-Nieves 2019]
- L-arogenate + NAD+ -> L-tyrosine + NADH + CO2; Escherichia coli, Klebsiella pneumoniae, Aquifex aeolicus [Ahmad 1987a, Bonvin 2006]
- prephenate + NAD+ -> 4-hydroxyphenylpyruvate + CO2 + NADH; Escherichia coli, Aquifex aeolicus [Vincent 2002, Chen 2003, Bonvin 2006, Sun 2009]
- prephenate + NAD+ -> 4-hydroxyphenylpyruvate + CO2 + NADH (activity with NADP+ as coenzyme is about 10% of that with NAD+, suggesting that NAD+ is likely the preferred and physiological coenzyme); Archaeoglobus fulgidus [Lim 2009]
- prephenate + NAD+ -> 4-hydroxyphenylpyruvate + CO2 + NADH + H+; Bacillus anthracis [Shabalin 2020]
- prephenate + NAD+ -> 4-hydroxyphenylpyruvate + CO2 + NADH + H+ (key active-site residues are located at the domain interface, including His200, Arg297 and Ser179, that are involved in catalysis and/or ligand binding and are highly conserved in TyrA proteins); Haemophilus influenzae, Haemophilus influenzae KW20 [Chiu 2010]
- prephenate + NAD+ -> 4-hydroxyphenylpyruvate + NADH + CO2; Cupriavidus necator, Escherichia coli, Candida maltosa, Corynebacterium glutamicum, Microtetraspora glauca, Neisseria gonorrhoeae, Bacillus subtilis, Xanthomonas campestris, Saccharomyces cerevisiae, Acholeplasma laidlawii, Mycoplasmopsis gallinarum, Mycoplasma iowae, Acholeplasma laidlawii JA1, Klebsiella pneumoniae, Sphingomonas paucimobilis, Novosphingobium capsulatum, Pseudomonas aeruginosa, Klebsiella aerogenes, Salmonella sp., Neurospora sp., Pseudomonas flexibilis, Azomonas insignis, Methanohalophilus mahii, Escherichia coli K-12 MG1655, Aquifex aeolicus, Mycobacterium tuberculosis, Mycobacterium tuberculosis H37Rv, Zymomonas mobilis [Friedrich 1976a, Davidson 1987, Bode 1985, Friedrich 1976b, Hagino 1974, Speth 1989, Berry 1987a, Fischer 1987, Mannhaupt 1989, Maruya 1987, Berry 1987b, Ahmad 1987a, Christopherson 1985, Hudson 1984a, Christopherson 1983, Waldner-Sander 1983, Hudson 1983, Bhosale 1982, Sampathkumar 1982a, Llewellyn 1979, Smith 1977, Stenmark-Cox 1975, Koch 1972, Dayan 1970, Koch 1971a]
- prephenate + NAD+ -> 4-hydroxyphenylpyruvate + NADH + CO2; further papers [Koch 1971b, Koch 1970a, Koch 1970b, Catheside 1969, Hudson 1984b, Patel 1977, Ahmad 1987b, Byng 1986, Champney 1970, Fischer 1993, Christendat 1998, Christendat 1999, Christopherson 1997, Luetke-Eversloh 2005, Sun 2006, Xu 2006, Chavez-Bejar 2008, Olson 2007, Patnaik 2008]
- prephenate + NAD+ -> 4-hydroxyphenylpyruvate + NADH + CO2 (calorimetric and equilibrium measurements); Pantoea agglomerans [Kishore 1999]
- prephenate + NAD+ -> 4-hydroxyphenylpyruvate + NADH + CO2 (mechanism, kinetic studies); Escherichia coli, Klebsiella aerogenes [Sampathkumar 1982b, Heyde 1979]
- prephenate + NAD+ -> 4-hydroxyphenylpyruvate + NADH + H+ + CO2; Streptococcus mutans, Streptococcus mutans ATCC 700610 [Ku 2010]
- prephenate + NAD+ => 4-hydroxyphenylpyruvate + NADH + CO2 (mechanism, kinetic studies); Escherichia coli, Klebsiella aerogenes [Hermes 1984, Heyde 1978]
- prephenate + NADP+ -> 4-hydroxyphenylpyruvate + CO2 + NADPH (very low activity); Saccharomyces cerevisiae [Lopez-Nieves 2019]
- prephenate + NADP+ -> 4-hydroxyphenylpyruvate + CO2 + NADPH (weak activity); Pleurotus ostreatus [Lopez-Nieves 2019]
- prephenate + NADP+ -> 4-hydroxyphenylpyruvate + NADPH + CO2; Methanohalophilus mahii [Fischer 1993]

Cofactors:
- NADP+ cannot substitute for NAD+; Microtetraspora glauca, Neisseria gonorrhoeae, Escherichia coli, Klebsiella pneumoniae, Pseudomonas aeruginosa, Pseudomonas flexibilis, Azomonas insignis, Bacillus subtilis [Speth 1989, Berry 1987a, Ahmad 1987a, Patel 1977, Ahmad 1987b, Byng 1986, Champney 1970]
- NAD+; Microtetraspora glauca, Neisseria gonorrhoeae, Bacillus subtilis, Xanthomonas campestris, Acholeplasma laidlawii, Escherichia coli, Klebsiella pneumoniae, Sphingomonas paucimobilis, Novosphingobium capsulatum, Pseudomonas aeruginosa, Pseudomonas flexibilis, Azomonas insignis, Methanohalophilus mahii, Aquifex aeolicus, Zymomonas mobilis, Haemophilus influenzae [Speth 1989, Berry 1987a, Fischer 1987, Berry 1987b, Ahmad 1987a, Waldner-Sander 1983, Patel 1977, Ahmad 1987b, Byng 1986, Champney 1970, Fischer 1993, Vincent 2002, Chen 2003, Sun 2006, Chavez-Bejar 2008, Olson 2007, Patnaik 2008, Sun 2009, Shlaifer 2017]
- NAD+ (activity with NADP+ as coenzyme is about 10% of that with NAD+, suggesting that NAD+ is likely the preferred and physiological coenzyme); Archaeoglobus fulgidus [Lim 2009]
- NAD+ (binding mode); Haemophilus influenzae [Chiu 2010]
- NAD+ (preferred cofactor); Saccharomyces cerevisiae, Pleurotus ostreatus [Lopez-Nieves 2019]
- NADP+; Saccharomyces cerevisiae [Lopez-Nieves 2019]
- NADP+ (NADP+ preferred); Methanohalophilus mahii [Fischer 1993]
- NADP+ (slight activity); Acholeplasma laidlawii [Berry 1987b]

Metals and ions:
- Cu2+ (0.5 mM, 56.8% residual activity); uncultured bacterium [Jiang 2013]
- Fe3+ (0.5 mM, 58.7% residual activity); uncultured bacterium [Jiang 2013]
- KCl (required for optimal activity); Bacillus subtilis [Champney 1970]
- Mn2+ (0.5 mM, 72% residual activity); uncultured bacterium [Jiang 2013]
- NaCl; Aquifex aeolicus [Bonvin 2006]
- SDS (0.10%, 18.3% residual activity); uncultured bacterium [Jiang 2013]

Activators (+):
- Adamantane 1-acetate; Escherichia coli [Christopherson 1985]
- bovine serum albumin; Klebsiella aerogenes [Heyde 1978]
- bovine serum albumin (at low concentrations of prephenate); Escherichia coli [Christopherson 1985]
- bovine serum albumin (formation of an enzyme-albumin complex with MW of 150000); Escherichia coli [Sampathkumar 1982b]
- Guanidine-HCl (activates at low concentrations, at higher concentrations concomitant loss of activity with a multi-state pathway of denaturation); Aquifex aeolicus [Bonvin 2006]
- L-tryptophan; Candida maltosa [Bode 1985]
- L-tryptophan analogues (methylated or fluorinated); Candida maltosa [Bode 1985]
- phenylalanine; Neurospora sp. [Catheside 1969]

Inhibitors (-):
- EDTA, MgCl2 and ZnCl2 show no effect on enzyme activity; Aquifex aeolicus [Bonvin 2006]
- not inhibitory: NaCl up to 10 mM, EDTA and dithiothreitol up to 1 mM; Streptococcus mutans [Ku 2010]
- not inhibitory: tyrosine; uncultured bacterium [Jiang 2013]
- phenylalanine (up to 5 mM) has no effect. Not inhibited by prephenate or NAD+ at concentrations up to 10 and 2 mM, respectively; Archaeoglobus fulgidus [Lim 2009]
- substrate analogues; Klebsiella aerogenes [Heyde 1978]
- 2-hydroxyphenylacetate; Escherichia coli [Christopherson 1983, Vincent 2002]
- 4-hydroxymercuribenzoate; Microtetraspora glauca, Pseudomonas flexibilis [Speth 1989, Ahmad 1987b]
- 4-hydroxyphenylpyruvate; Cupriavidus necator, Neisseria gonorrhoeae, Bacillus subtilis, Escherichia coli, Klebsiella aerogenes [Friedrich 1976b, Berry 1987a, Fischer 1987, Sampathkumar 1982b, Heyde 1978, Champney 1970]
- 5,5'-dithiobis(2-nitrobenzoate); Escherichia coli [Davidson 1987, Hudson 1984a]
- 5,6-dihydro-5,6-dihydroxychorismate; Escherichia coli [Vincent 2002]
- adamantane analogues; Escherichia coli [Christopherson 1985, Christopherson 1983, Christopherson 1997]
- adamantane-1,3-diacetate; Escherichia coli [Vincent 2002]
- adamantane-1-acetate; Escherichia coli [Vincent 2002]
- adamantane-1-carboxylate; Escherichia coli [Vincent 2002]
- adamantane-1-phosphonate; Escherichia coli [Vincent 2002]
- alpha-Methyl-D,L-tyrosine; Candida maltosa [Bode 1985]
- AMP; Escherichia coli, Klebsiella aerogenes [Sampathkumar 1982b, Heyde 1978]
- chorismate; Bacillus subtilis [Fischer 1987]
- chorismate analogues; Escherichia coli [Christopherson 1985, Christopherson 1983, Christopherson 1997]
- chorismate-5,6-epoxide; Escherichia coli [Vincent 2002]
- citrate; Escherichia coli [Christopherson 1983]
- Co2+ (weakly inhibits); Aquifex aeolicus [Bonvin 2006]
- coumaric acid; Cupriavidus necator [Friedrich 1976b]
- Cu2+; Cupriavidus necator [Friedrich 1976a]
- D-tyrosine; Bacillus subtilis [Champney 1970]
- Diethylmalonate; Escherichia coli [Christopherson 1983]
- dihydroxyphenylalanine; Cupriavidus necator [Friedrich 1976b]
- Fe2+; Cupriavidus necator [Friedrich 1976a]
- Hg2+; Cupriavidus necator [Friedrich 1976a]
- iodoacetamide; Escherichia coli, Klebsiella aerogenes [Davidson 1987, Hudson 1984a, Koch 1972, Koch 1970b, Heyde 1979]
- iodoacetamide (modification of only one cysteinyl residue results in the inactivation); Escherichia coli [Koch 1972]
- iodoacetate; Escherichia coli, Klebsiella aerogenes [Hudson 1984a, Koch 1972, Koch 1970b]
- KCl; Methanohalophilus mahii [Fischer 1993]
- L-phenylalanine; Bacillus subtilis [Fischer 1987, Champney 1970]
- L-tryptophan; Bacillus subtilis [Fischer 1987, Champney 1970]
- L-Tyr (L-Tyr inhibits TyrAp activity by 90% at concentrations higher than 0.5 mM); Zymomonas mobilis [Chavez-Bejar 2008]
- L-Tyr (more than 75% inhibition at 0.05 mM); Haemophilus influenzae [Shlaifer 2017]
- L-tyrosine; Escherichia coli, Candida maltosa, Cupriavidus necator, Corynebacterium glutamicum, Microtetraspora glauca, Bacillus subtilis, Acholeplasma laidlawii, Klebsiella pneumoniae, Pseudomonas aeruginosa, Neurospora sp., Pseudomonas flexibilis, Azomonas insignis, Methanohalophilus mahii [Davidson 1987, Bode 1985, Friedrich 1976b, Hagino 1974, Speth 1989, Fischer 1987, Berry 1987b, Ahmad 1987a, Hudson 1984a, Hudson 1983, Stenmark-Cox 1975, Koch 1971a, Catheside 1969, Patel 1977, Ahmad 1987b, Byng 1986, Champney 1970, Fischer 1993]
- L-tyrosine (0.1 mM, less than 20% residual activity); Streptococcus mutans [Ku 2010]
- L-tyrosine (0.5 mM, 50% inhibition); Archaeoglobus fulgidus [Lim 2009]
- L-tyrosine (Tyr263 or residues 354 to 357 of the enzyme are involved in the feedback inhibition); Escherichia coli [Luetke-Eversloh 2005]
- L-tyrosine (feed-back inhibition of both enzyme activities); Escherichia coli [Chen 2003]
- L-tyrosine (not inhibiting); Neisseria gonorrhoeae [Berry 1987a]
- L-tyrosine (the enzyme exhibits 30% and 60% residual activity at 1 mM L-tyrosine with NAD+ or NADP+ as cosubstrate, respectively); Saccharomyces cerevisiae [Lopez-Nieves 2019]
- L-tyrosine (the enzyme is completely inhibited by 0.2 mM L-tyrosine with either NAD+ or NADP+ as cosubstrate); Pleurotus ostreatus [Lopez-Nieves 2019]
- L-tyrosine (tyrosine binding to ACT domains inactivates the enzyme by blocking both substrate-binding sites and one NAD+ site with the ACT domain of one subunit. Interaction occurs with residues S333 and D315 for both ACT domains); Bacillus anthracis [Shabalin 2020]
- malonate; Escherichia coli [Christopherson 1983]
- Mg2+; Cupriavidus necator [Friedrich 1976a]
- N-benzenesulfonyl-L-phenylalanine; Escherichia coli [Smith 1977]
- N-Benzyloxycarbonyl-L-phenylalanine; Escherichia coli [Smith 1977]
- N-bromosuccinimide; Escherichia coli [Koch 1972]
- N-ethylmaleimide; Escherichia coli [Koch 1972]
- N-Toluene-p-sulfonyl-L-p-aminophenylalanine; Escherichia coli [Smith 1977]
- N-Toluene-p-sulfonyl-L-phenylalanine; Escherichia coli [Smith 1977]
- NaCl (IC50: 0.01 mM); Mycobacterium tuberculosis [Xu 2006]
- NADH; Escherichia coli, Klebsiella aerogenes [Sampathkumar 1982b, Heyde 1978]
- NADH (non-competitive inhibition); Cupriavidus necator [Friedrich 1976b]
- Tetranitromethane; Escherichia coli [Koch 1972]
- trans-2,3-pleiadanedicarboxylic acid (i.e. diacid, 50% inhibition at 0.25 mM, inhibits competitively the prephenate dehydrogenase activity, but not the chorismate mutase activity of the enzyme); Escherichia coli [Vincent 2002]
- tyrosine (binds directly to the active site of the enzyme and not to an allosteric site. Linear competitive inhibition); Aquifex aeolicus [Sun 2009]
- tyrosine (feedback-inhibitor of activity over a wide temperature range, enhances the cooperativity between subunits in the binding of prephenate); Aquifex aeolicus [Bonvin 2006]
- tyrosine (is bound directly at the catalytic site as a competitive inhibitor); Haemophilus influenzae [Chiu 2010]

References:
[Friedrich 1976a] Friedrich, B.; Friedrich, C.G.; Schlegel, H.G. Purification and properties of chorismate mutase-prephenate dehydratase and prephenate dehydrogenase from Alcaligenes eutrophus (1976), J. Bacteriol., 126, 712-722.
[Davidson 1987] Davidson, B.E.; Hudson, G.S. Chorismate mutase-prephenate dehydrogenase from Escherichia coli (1987), Methods Enzymol., 142, 440-450.
[Bode 1985] Bode, R.; Melo, C.; Birnbaum, D. Regulation of chorismate mutase, prephenate dehydrogenase and prephenate dehydratase of Candida maltosa (1985), J. Basic Microbiol., 25, 291-298.
[Friedrich 1976b] Friedrich, C.G.; Friedrich, B.; Schlegel, H.G. Regulation of Chorismate mutase-prephenate dehydratase and prephenate dehydrogenase from alcaligenes eutrophus (1976), J. Bacteriol., 126, 723-732.
[Hagino 1974] Hagino, H.; Nakayama, K. Regulatory properties of prephenate dehydrogenase and prephenate dehydratase from Corynebacterium glutamicum (1974), Agric. Biol. Chem., 38, 2367-2376.
[Speth 1989] Speth, A.R.; Hund, H.K.; Lingens, F. Terminal phenylalanine and tyrosine biosynthesis of Microtetraspora glauca (1989), Biol. Chem. Hoppe-Seyler, 370, 591-599.
[Berry 1987a] Berry, A.; Jensen, R.A.; Hendry, A.T. Enzymic arrangement and allosteric regulation of the aromatic amino acid pathway in Neisseria gonorrhoeae (1987), Arch. Microbiol., 149, 87-94.
[Fischer 1987] Fischer, R.; Jensen, R. Prephenate dehydrogenase (monofunctional) (1987), Methods Enzymol., 142, 503-507.
[Mannhaupt 1989] Mannhaupt, G.; Stucka, R.; Pilz, U.; Schwarzlose, C.; Feldmann, H. Characterization of the prephenate dehydrogenase-encoding gene, TYR1, from Saccharomyces cerevisiae (1989), Gene, 85, 303-311.
[Maruya 1987] Maruya, A.; O'Connor, M.J.; Backman, K. Genetic separability of the chorismate mutase and prephenate dehydrogenase components of the Escherichia coli tyrA gene product (1987), J. Bacteriol., 169, 4852-4853.
[Berry 1987b] Berry, A.; Ahmad, S.; Liss, A.; Jensen, R.A. Enzymological features of aromatic amino acid biosynthesis reflect the phylogeny of mycoplasmas (1987), J. Gen. Microbiol., 133, 2147-2154.
[Ahmad 1987a] Ahmad, S.; Jensen, R.A. The prephenate dehydrogenase component of the bifunctional T-protein in enteric bacteria can utilize L-arogenate (1987), FEBS Lett., 216, 133-139.
[Hund 1987] Hund, H.K.; Keller, B.; Lingens, F. Phenylalanine and tyrosine biosynthesis in sporeforming members of the order Actinomycetales (1987), Z. Naturforsch. C, 42, 387-393.
[Christopherson 1985] Christopherson, R.I.; Morrison, J.F. Chorismate mutase-prephenate dehydrogenase from Escherichia coli: positive cooperativity with substrates and inhibitors (1985), Biochemistry, 24, 1116-1121.
[Hudson 1984a] Hudson, G.S.; Wong, V.; Davidson, B.E. Chorismate mutase/prephenate dehydrogenase from Escherichia coli K12: purification, characterization, and identification of a reactive cysteine (1984), Biochemistry, 23, 6240-6249.
[Hermes 1984] Hermes, J.D.; Tipton, P.A.; Fisher, M.A.; O'Leary, M.H.; Morrison, J.F.; Cleland, W.W. Mechanisms of enzymatic and acid-catalyzed decarboxylations of prephenate (1984), Biochemistry, 23, 6263-6275.
[Christopherson 1983] Christopherson, R.I.; Heyde, E.; Morrison, J.F. Chorismate mutase-prephenate dehydrogenase from Escherichia coli: spatial relationship of the mutase and dehydrogenase sites (1983), Biochemistry, 22, 1650-1656.
[Waldner-Sander 1983] Waldner-Sander, S.; Keller, B.; Keller, E.; Lingens, F. Zur Biosynthese von Phenylalanin und Tyrosin bei Flavobakterien (1983), Hoppe-Seyler's Z. Physiol. Chem., 364, 1467-1473.
[Hudson 1983] Hudson, G.S.; Howlett, G.J.; Davidson, B.E. The binding of tyrosine and NAD+ to chorismate mutase/prephenate dehydrogenase from Escherichia coli K12 and the effects of these ligands on the activity and self-association of the enzyme. Analysis in terms of a model (1983), J. Biol. Chem., 258, 3114-3120.
[Bhosale 1982] Bhosale, S.B.; Rood, J.I.; Sneddon, M.K.; Morrison, J.F. Production of chorismate mutase-prephenate dehydrogenase by a strain of Escherichia coli carrying a multicopy, tyrA plasmid. Isolation and properties of the enzyme (1982), Biochim. Biophys. Acta, 717, 6-11.
[Sampathkumar 1982a] Sampathkumar, P.; Morrison, J.F. Chorismate mutase-prephenate dehydrogenase from Escherichia coli. Purification and properties of the bifunctional enzyme (1982), Biochim. Biophys. Acta, 702, 204-211.
[Sampathkumar 1982b] Sampathkumar, P.; Morrison, J.F. Chorismate mutase-prephenate dehydrogenase from Escherichia coli. Kinetic mechanism of the prephenate dehydrogenase reaction (1982), Biochim. Biophys. Acta, 702, 212-219.
[Llewellyn 1979] Llewellyn, D.J.; Smith, G.D. Study of chorismate mutase-prephenate dehydrogenase in crude cell extracts of Escherichia coli (1979), Biochemistry, 18, 4707-4714.
[Fazel 1979] Fazel, A.M.; Jensen, R.A. Obligatory biosynthesis of L-tyrosine via the pretyrosine branchlet in coryneform bacteria (1979), J. Bacteriol., 138, 805-815.
[Smith 1977] Smith, G.D.; Roberts, D.V.; Daday, A. Affinity chromatography and inhibition of chorismate mutase-prephenate dehydrogenase by derivatives of phenylalanine and tyrosine (1977), Biochem. J., 165, 121-126.
[Stenmark-Cox 1975] Stenmark-Cox, S.; Jensen, R.A. Prephenate dehydrogenase from Pseudomonas aeruginosa is a regulated component of the channel-shuttle mechanism controlling tyrosine-phenylalanine synthesis (1975), Arch. Biochem. Biophys., 167, 540-546.
[Koch 1972] Koch, G.L.E.; Shaw, D.C.; Gibson, F. Studies on the relationship between the active sites of chorismate mutase-prephenate dehydrogenase from Escherichia coli or Aerobacter aerogenes (1972), Biochim. Biophys. Acta, 258, 719-730.
[Dayan 1970] Dayan, J.; Sprinson, D.B. Determination of prephenate dehydrogenase activity (1970), Methods Enzymol., 17A, 562-563.
[Koch 1971a] Koch, G.L.E.; Shaw, D.C.; Gibson, F. The purification and characterisation of chorismate mutase-prephenate dehydrogenase from Escherichia coli K12 (1971), Biochim. Biophys. Acta, 229, 795-804.
[Koch 1971b] Koch, G.L.E.; Shaw, D.C.; Gibson, F. Characterisation of the subunits of chorismate mutase-prephenate dehydrogenase from Escherichia coli K12 (1971), Biochim. Biophys. Acta, 229, 805-812.
[Koch 1970a] Koch, G.L.E.; Shaw, D.C.; Gibson, F. Studies on the subunit structure of chorismate mutase-prephenate dehydrogenase from Aerobacter aerogenes (1970), Biochim. Biophys. Acta, 212, 387-395.
[Koch 1970b] Koch, G.L.E.; Shaw, D.C.; Gibson, F. Tyrosine biosynthesis in Aerobacter aerogenes. Purification and properties of chorismate mutase-prephenate dehydrogenase (1970), Biochim. Biophys. Acta, 212, 375-386.
[Catheside 1969] Catheside, D.E.A. Prephenate dehydrogenase from Neurospora: Feedback activation by phenylalanine (1969), Biochem. Biophys. Res. Commun., 367, 651-656.
[Heyde 1978] Heyde, E.; Morrison, J.F. Kinetic studies on the reactions catalyzed by chorismate mutase-prephenate dehydrogenase from Aerobacter aerogenes (1978), Biochemistry, 17, 1573-1580.
[Heyde 1979] Heyde, E. Chorismate mutase-prephenate dehydrogenase from Aerobacter aerogenes: evidence that the two reactions occur at one active site (1979), Biochemistry, 18, 2766-2775.
[Hudson 1984b] Hudson, G.S.; Davidson, B.E. Nucleotide sequence and transcription of the phenylalanine and tyrosine operons of Escherichia coli K12 (1984), J. Mol. Biol., 180, 1023-1051.
[Patel 1977] Patel, N.; Pierson, D.L.; Jensen, R.A. Dual enzymatic routes to L-tyrosine and L-phenylalanine via pretyrosine in Pseudomonas aeruginosa (1977), J. Biol. Chem., 252, 5839-5846.
[Ahmad 1987b] Ahmad, S.; Jensen, R.A. Evolution of the biochemical pathway for aromatic amino acid biosynthesis in Serpens flexibilis in relationship to its phylogenetic position (1987), Arch. Microbiol., 147, 8-12.
[Byng 1986] Byng, G.S.; Berry, A.; Jensen, R.A. Evolution of aromatic biosynthesis and fine-tuned phylogenetic positioning of Azomonas, Azotobacter and rRNA group I pseudomonads (1986), Arch. Microbiol., 144, 222-227.
[Champney 1970] Champney, W.S.; Jensen, R.A. The enzymology of prephenate dehydrogenase in Bacillus subtilis (1970), J. Biol. Chem., 245, 3763-3770.
[Fischer 1993] Fischer, R.S.; Bonner, C.A.; Boone, D.R.; Jensen, R.A. Clues from a halophilic methanogen about aromatic amino acid biosynthesis in archaebacteria (1993), Arch. Microbiol., 160, 440-446.
[Christendat 1998] Christendat, D.; Saridakis, V.C.; Turnbull, J.L. Use of site-directed mutagenesis to identify residues specific for each reaction catalyzed by chorismate mutase-prephenate dehydrogenase from Escherichia coli (1998), Biochemistry, 37, 15703-15712.
[Christendat 1999] Christendat, D.; Turnbull, J.L. Identifying groups Involved in the binding of prephenate to prephenate dehydrogenase from Escherichia coli (1999), Biochemistry, 38, 4782-4793.
[Kishore 1999] Kishore, N.; Holden, M.J.; Tewari, Y.B.; Goldberg, R.N. A thermodynamic investigation of some reactions involving prephenic acid (1999), J. Chem. Thermodyn., 31, 211-227.
[Christopherson 1997] Christopherson, R.I. Partial inactivation of chorismate mutase-prephenate dehydrogenase from Escherichia coli in the presence of analogs of chorismate (1997), Int. J. Biochem. Cell Biol., 29, 589-594.
[Vincent 2002] Vincent, S.; Chen, S.; Wilson, D.B.; Ganem, B. Probing the overlap of chorismate mutase and prephenate dehydrogenase sites in the escherichia coli T-protein: a dehydrogenase-selective inhibitor (2002), Bioorg. Med. Chem. Lett., 12, 929-931.
[Chen 2003] Chen, S.; Vincent, S.; Wilson, D.B.; Ganem, B. Mapping of chorismate mutase and prephenate dehydrogenase domains in the Escherichia coli T-protein (2003), Eur. J. Biochem., 270, 757-763.
[Luetke-Eversloh 2005] Luetke-Eversloh, T.; Stephanopoulos, G. Feedback inhibition of chorismate mutase/prephenate dehydrogenase (TyrA) of Escherichia coli: generation and characterization of tyrosine-insensitive mutants (2005), Appl. Environ. Microbiol., 71, 7224-7228.
[Sun 2006] Sun, W.; Singh, S.; Zhang, R.; Turnbull, J.L.; Christendat, D. Crystal structure of prephenate dehydrogenase from Aquifex aeolicus. Insights into the catalytic mechanism (2006), J. Biol. Chem., 281, 12919-12928.
[Xu 2006] Xu, S.; Yang, Y.; Jin, R.; Zhang, M.; Wang, H. Purification and characterization of a functionally active Mycobacterium tuberculosis prephenate dehydrogenase (2006), Protein Expr. Purif., 49, 151-158.
[Bonvin 2006] Bonvin, J.; Aponte, R.A.; Marcantonio, M.; Singh, S.; Christendat, D.; Turnbull, J.L. Biochemical characterization of prephenate dehydrogenase from the hyperthermophilic bacterium Aquifex aeolicus (2006), Protein Sci., 15, 1417-1432.
[Chavez-Bejar 2008] Chavez-Bejar, M.I.; Lara, A.R.; Lopez, H.; Hernandez-Chavez, G.; Martinez, A.; Ramirez, O.T.; Bolivar, F.; Gosset, G. Metabolic engineering of Escherichia coli for L-tyrosine production by expression of genes coding for the chorismate mutase domain of the native chorismate mutase-prephenate dehydratase and a cyclohexadienyl dehydrogenase from Zymomonas mobilis (2008), Appl. Environ. Microbiol., 74, 3284-3290.
[Olson 2007] Olson, M.M.; Templeton, L.J.; Suh, W.; Youderian, P.; Sariaslani, F.S.; Gatenby, A.A.; Van Dyk, T.K. Production of tyrosine from sucrose or glucose achieved by rapid genetic changes to phenylalanine-producing Escherichia coli strains (2007), Appl. Microbiol. Biotechnol., 74, 1031-1040.
[Patnaik 2008] Patnaik, R.; Zolandz, R.R.; Green, D.A.; Kraynie, D.F. L-tyrosine production by recombinant Escherichia coli: fermentation optimization and recovery (2008), Biotechnol. Bioeng., 99, 741-752.
[Lim 2009] Lim, S.; Springstead, J.R.; Yu, M.; Bartkowski, W.; Schroeder, I.; Monbouquette, H.G. Characterization of a key trifunctional enzyme for aromatic amino acid biosynthesis in Archaeoglobus fulgidus (2009), Extremophiles, 13, 191-198.
[Sun 2009] Sun, W.; Shahinas, D.; Bonvin, J.; Hou, W.; Kimber, M.S.; Turnbull, J.; Christendat, D. The crystal structure of Aquifex aeolicus prephenate dehydrogenase reveals the mode of tyrosine inhibition (2009), J. Biol. Chem., 284, 13223-13232.
[Chiu 2010] Chiu, H.J.; Abdubek, P.; Astakhova, T.; Axelrod, H.L.; Carlton, D.; Clayton, T.; Das, D.; Deller, M.C.; Duan, L.; Feuerhelm, J.; Grant, J.C.; Grzechnik, A.; Han, G.W.; Jaroszewski, L.; Jin, K.K.; Klock, H.E.; Knuth, M.W.; Kozbial, P.; Krishna, S.S.; Kumar, A.; Marciano, D.; McMullan, D.; Miller, M.D.; Morse, A.T. The structure of Haemophilus influenzae prephenate dehydrogenase suggests unique features of bifunctional TyrA enzymes (2010), Acta Crystallogr. Sect. F, 66, 1317-1325.
[Jiang 2013] Jiang, C.; Yin, B.; Tang, M.; Zhao, G.; He, J.; Shen, P.; Wu, B. Identification of a metagenome-derived prephenate dehydrogenase gene from an alkaline-polluted soil microorganism (2013), Antonie van Leeuwenhoek, 103, 1209-1219.
[Ku 2011] Ku, H.K.; Do, N.H.; Song, J.S.; Choi, S.; Yeon, S.H.; Shin, M.H.; Kim, K.J.; Park, S.R.; Park, I.Y.; Kim, S.K.; Lee, S.J. Crystal structure of prephenate dehydrogenase from Streptococcus mutans (2011), Int. J. Biol. Macromol., 49, 761-766.
[Ku 2010] Ku, H.; Park, S.; Yang, I.; Kim, S. Expression and functional characterization of prephenate dehydrogenase from Streptococcus mutans (2010), Process Biochem., 45, 607-612.
[Shlaifer 2017] Shlaifer, I.; Quashie, P.K.; Kim, H.Y.; Turnbull, J.L. Biochemical characterization of TyrA enzymes from Ignicoccus hospitalis and Haemophilus influenzae: A comparative study of the bifunctional and monofunctional dehydrogenase forms (2017), Biochim. Biophys. Acta, 1865, 312-320.
[Lopez-Nieves 2019] Lopez-Nieves, S.; Pringle, A.; Hiroshi, A.M. Biochemical characterization of TyrA dehydrogenases from Saccharomyces cerevisiae (Ascomycota) and Pleurotus ostreatus (Basidiomycota) (2019), Arch. Biochem. Biophys., 665, 12-19 .
[Jones 2000] Jones, D.D.; Horne, H.J.; Reche, P.A.; Perham, R.N. Structural determinants of post-translational modification and catalytic specificity for the lipoyl domains of the pyruvate dehydrogenase multienzyme complex of Escherichia coli (2000), J. Mol. Biol., 295, 289-306 .
[Shabalin 2020] Shabalin, I.G.; Gritsunov, A.; Hou, J.; S?awek, J.; Miks, C.D.; Cooper, D.R.; Minor, W.; Christendat, D. Structural and biochemical analysis of Bacillus anthracis prephenate dehydrogenase reveals an unusual mode of inhibition by tyrosine via the ACT domain (2020), FEBS J., 287, 2235-2255 .